Organism: Saccharomyces cerevisiae S288c
Source: YEASTRACT+
Targets: 70 genes: 3 with DNA binding evidence, 67 with expression evidence, 0 with both
Sign: positive means that the factor raises the gene's expression

Chip-on-chip (direct evidence; Lee 2002, PMID 12399584). Strain S288c. Condition: YPD medium; mid-log phase. Genes bound (1):
PCL7

Chip-on-chip (direct evidence; Workman 2006, PMID 16709784). Strain S288c. Genes bound (2):
SND2, SPC3

Microarray analysis - WT vs TF Deletion (indirect evidence; Reimand 2010, PMID 20385592). Strain BY4741; S288C; R1158. Condition: Standard YPD conditions Dataset ewxtracted from The Longhorn Array Database (LAD). Transcription factor gene deletion. Genes positively regulated (29):
KTR3, ISW1, YCR050C, SMB1, UTP7, YFL068W, AFT1, ARG4, ASF1, BAT2, TIS11, BUD6, SCJ1, FET4, CRS1, YNR065C, MCH4, RIB2, HIR2, WHI2, UFE1, FRT1, NDD1, GCR1, TIM50,
LGE1, SWI1, BET2, LAS21

GFP - wt vs TF mutant (indirect evidence; Meurer 2017, PMID 27714848). Strain BY4741. Condition: SC medium + Maltose and Raffinose. Genes positively regulated (4):
MAL31, MAL32, MAL11, MAL12

GFP - wt vs TF mutant (indirect evidence; Meurer 2017, PMID 27714848). Strain BY4741. Condition: SC medium + Maltose. Genes positively regulated (4):
MAL31, MAL32, MAL11, MAL12

Northern blot - wt vs TF mutant (indirect evidence; Charron 1986, PMID 3025617). Strain 332-5A. Condition: YP Maltose medium. Genes positively regulated (2):
MAL11, MAL12

Microarray analysis - WT vs TF Deletion (indirect evidence; Reimand 2010, PMID 20385592). Strain BY4741; S288C; R1158. Condition: Standard YPD conditions Dataset ewxtracted from The Longhorn Array Database (LAD). Transcription factor gene deletion. Genes negatively regulated (34):
PHO89, BIK1, RPL41A, RPS29B, PHM6, RGA2, RPL29, TAD1, KAP114, VAM7, YGR016W, YGR064W, TRX2, SPL2, RPL40A, TMH11, ASK1, DID4, BAS1, EMC6, RPS28B, YLR297W, MRPL15, YML084W, RCH1,
COX7, RPL42A, APJ1, TOM7, IZH2, RPS30B, AIM41, YPL142C, SCO1

Regulon: MAL13 regulon
Systematic name: YGR288W
Product: transcription factor MAL13
